Reaction: NADH + 2-hydroxy-3-oxosuccinate + 2 H(+) = (R)-glycerate + CO2 + NAD(+)
Mass and charge balanced.

The same reaction in each source database:
- KEGG: D-Glycerate + NAD+ + CO2 <=> 2-Hydroxy-3-oxosuccinate + NADH + H+
- Rhea: (R)-glycerate + CO2 + NAD(+) = 2-hydroxy-3-oxosuccinate + NADH + 2 H(+)

Names: D-glycerate:NAD+ oxidoreductase (carboxylating); oxaloglycolate reductase (decarboxylating)
EC numbers: 1.1.1.92 (oxaloglycolate reductase (decarboxylating))
Source identifiers: KEGG R01749, Rhea 13153
MetaNetX MNXR195653
